Organism: Methylocella silvestris (strain DSM 15510 / CIP 108128 / LMG 27833 / NCIMB 13906 / BL2)

Sub-pathway: CTP from UDP
Step 2 of 2: CTP synthase, gene pyrG (Msil_0510), UniProt B8EJS8, EC 6.3.4.2
  UTP + L-glutamine + ATP + H2O = CTP + L-glutamate + ADP + phosphate + 2 H(+) [RHEA:26426]
  L-glutamine + H2O = L-glutamate + NH4(+) [RHEA:15889]
  UTP + NH4(+) + ATP = CTP + ADP + phosphate + 2 H(+) [RHEA:16597]
  Regulation: Allosterically activated by GTP, when glutamine is the substrate; GTP has no effect on the reaction when ammonia is the substrate. The allosteric effector GTP functions by stabilizing the protein conformation that binds the tetrahedral intermediate(s) formed during glutamine hydrolysis. Inhibited by the product CTP, via allosteric rather than competitive inhibition.
  Function: Catalyzes the ATP-dependent amination of UTP to CTP with either L-glutamine or ammonia as the source of nitrogen. Regulates intracellular CTP levels through interactions with the four ribonucleotide triphosphates.
  Evidence for the pathway: by sequence model

Pathway: CTP biosynthesis via de novo pathway (pyrimidine metabolism) in Methylocella silvestris (strain DSM 15510 / CIP 108128 / LMG 27833 / NCIMB 13906 / BL2).
